Kinetic measurements of one enzymatic reaction
Human immunodeficiency virus: HIV-1 retropepsin (EC 3.4.23.16).
  - forward direction; rate law Michaelis-Menten; recombinant; pH 5.6, 37 °C; concentration(Lys-Ile-Val-Lys-Cys-Phe-Gly-Cys-Gly-Lys) 2e-05 to 0.002 M, kcat 0.002 s^-1, Km(Lys-Ile-Val-Lys-Cys-Phe-Gly-Cys-Gly-Lys) 0.00134 M, kcat/Km(Lys-Ile-Val-Lys-Cys-Phe-Gly-Cys-Gly-Lys) 1 M^-1 s^-1

Reaction: H2O + Lys-Ile-Val-Lys-Cys-Phe-Gly-Cys-Gly-Lys <-> Lys-Ile-Val-Lys-Cys-Phe + Gly-Cys-Gly-Lys (SABIO-RK)